SF3B complex
Organism: Homo sapiens
Complex Portal accession: CPX-2227
Assembly: Heteroheptamer

Role in pre-mRNA splicing. The SF3B complex is recruited to the 12S U2 small nuclear ribonucleoprotein (snRNP), generating the 15S U2 snRNP. The SF3A complex (CPX-2565) is then incorporated into the snRNP, forming the functional 17S U2 snRNP. As the17S snRNP enters the spliceosome, SF3b6 recognizes the branch site adenosine in pre-mRNA and facilitates an interaction between U2 and the branch point sequence. Once catalytic activation of the spliceosome is primed, the SF3B complex is removed from the branch point through the action of the ATPase DHX16 (O60231) but still binds loosely to U2 within the spliceosome until it finally disassembles from the splicing machinery. The complex may also have additional, non-splicing, roles in the cell. Mutations in SF3B2 and SF3B4 are associated with Craniofacial microsomia (MIM:164210) and Nager syndrome (MIM:154400), respectively.

Properties: The HEAT domains (IPR016024) of SF3B1 are the central scaffold within the complex and form a superhelical assemblage with structural plasticity.

Gene Ontology: nucleus (GO:0005634); U2-type spliceosomal complex (GO:0005684); mRNA splicing, via spliceosome (GO:0000398); pre-mRNA branch point binding (GO:0045131); U2 snRNA binding (GO:0030620)

Components:
- SF3B1 (Splicing factor 3B subunit 1, UniProt O75533), 1 copy
- SF3B2 (Splicing factor 3B subunit 2, UniProt Q13435), 1 copy
- SF3B3 (Splicing factor 3B subunit 3, UniProt Q15393), 1 copy
- SF3B4 (Splicing factor 3B subunit 4, UniProt Q15427), 1 copy
- PHF5A (PHD finger-like domain-containing protein 5A, UniProt Q7RTV0), 1 copy
- SF3B5 (Splicing factor 3B subunit 5, UniProt Q9BWJ5), 1 copy
- SF3B6 (Splicing factor 3B subunit 6, UniProt Q9Y3B4), 1 copy

Reactome: R-HSA-71976
PDB structures: 2F9D, 3LQV, 5IFE
Evidence: biological system reconstruction evidence based on inference from background scientific knowledge used in manual assertion (ECO:0005547)
References: PMID 27720643, PMID 32140746